MNXR115726: ASPAROXO-RXN.c

Reaction: 2-oxosuccinamate + glycine = L-asparagine + glyoxylate
Mass and charge balanced.
Compounds:
- 2-oxosuccinamate (MNXM1091726; chebi:57735), C4H4NO4, charge -1, SMILES NC(=O)CC(=O)C(=O)[O-]
- glycine (MNXM29; chebi:57305), C2H5NO2, charge 0, SMILES [NH3+]CC(=O)[O-]
- L-asparagine (MNXM1107821; chebi:58048), C4H8N2O3, charge 0, SMILES NC(=O)C[C@H]([NH3+])C(=O)[O-]
- glyoxylate (MNXM69; chebi:36655), C2HO3, charge -1, SMILES O=CC(=O)[O-]
EC numbers: 2.6.1; 2.6.1.-

The same reaction in each source database:
- MetaCyc ASPAROXO-RXN: L-asparagine + glyoxylate <=> 2-oxosuccinamate + glycine
- Rhea 68376: L-asparagine + glyoxylate = 2-oxosuccinamate + glycine
- ModelSEED rxn19210 (ASPAROXO-RXN.c): Glyoxalate + L-Asparagine = Glycine + 2-Oxosuccinamate
